# Mannose Metabolism

Organism: Pseudomonas aeruginosa PAO1
Source: PAMDB

## Proteins
phosphomannomutase AlgC (algC, PA5322)

## Metabolites
GDP-4-Dehydro-6-deoxy-D-mannose; Water; NADP; NADPH; Pyrophosphate; D-Mannose 1-phosphate; Hydrogen Ion; Guanosine diphosphate mannose; Guanosine triphosphate